# ABF4 regulon

Organism: Arabidopsis thaliana
Source: ATRM (Arabidopsis Transcriptional Regulatory Map)

Activated targets (1):
- LTI65 (AT5G52300), CAP160 protein: PMID 11005831, 12084834

Regulator gene: AT3G19290, ABRE binding factor 4
